MNXR180677: phytoene desaturase (1)

Reaction: all-trans-phytofluene + reduced plastoquinone = all-trans-phytoene + oxidized plastoquinone
Not balanced or not checked.

The same reaction in each source database:
- ModelSEED rxn34650 (phytoene desaturase (1); R_PDS1): Phytoene + oxidized plastoquinone = 2 H+ + Phytofluene + reduced plastoquinone
